4,4'-dihydroxystilbene
Rattus norvegicus, Comparative Toxicogenomics Database, MeSH C010118

4,4'-dihydroxystilbene binds to protein:
- Ar (PMID 14565775)
